Text mining of the figure suggests these Homo sapiens genes: CP, PTEN, NGF, DDR1, CCND1, BID, BAX, XIAP, APC

Caption: Identification of PD0332991-regulated gastric cancer cell signaling networks. The top three networks identified by Ingenuity Pathway Analysis from up- and downregulated proteins were associated with cell death, cell cycle and molecular mechanism of cancer network. The network is displayed graphically as nodes (proteins) and edges (the biological association between the nodes). Overexpressed proteins (PD0332991 compared with control) are shaded in red, and downregulated proteins are shaded in green; darker shading indicate a strong difference. The various-shaped nodes represent the functional class of the proteins. Canonical pathways with high scores, which are associated with these proteins, are also presented. (A) The network with the highest score; (B) the network with the second highest score.
Paper: Antiproliferative effects of the CDK6 inhibitor PD0332991 and its effect on signaling networks in gastric cancer cells. Daguang Wang, et al. Int J Mol Med. 2018 May;41(5):2473-2484. PMC5846637, F7
Pathway figure: PD0332991-regulated gastric cancer cell signaling networks
